Integrated Multi-Omic Characterization of the Detachment Process of Adherent Vero Cells with Animal-Based and Animal-Origin-Free Enzymes
Integrated Multi-Omic Characterization of the Detachment Process of Adherent Vero Cells with Animal-Based and Animal-Origin-Free Enzymes. Shouzhi Yu, et al. Cells. 2022 Nov;11(21):3396. PMC9656133, F6a

Combined metabolome and transcriptome analysis. (a) PathView enrichment pathway diagram (positive ion mode). According to the enrichment results, the metabolic pathways enriched in both metabolomics and transcriptomics are shown as pathway maps. In the KEGG pathway diagram, circles represent metabolites; blue circles represent downregulated differential metabolites, and yellow circles represent upregulated differential metabolites. The boxes represent genes or proteins, where the green boxes represent genes whose expression levels are differentially downregulated and the red boxes represent genes whose expression levels are differentially upregulated. (b) PathView enrichment pathway diagram (negative ion mode).

Possible Homo sapiens genes, matched automatically to the figure's text: FAM120A, DECR1, ANPEP, CNDP2, PEPB, LAP3, CXCR4, PEPD
